# Lithospermic acid
KEGG compound C08745

Properties:
  Formula: C27H22O12
  Exact mass: 538.1111
  Mol weight: 538.45

Cross-references:
  CAS: 28831-65-4
  PubChem: 10938
  ChEBI: 6505
  KNApSAcK: C00002400
  NIKKAJI: J631.055I
